CTDSP2: pathway-derived functional interactions
Reactome functional interaction network. Organism: Homo sapiens.

CTDSP2 acts on [activation] SMAD1, SMAD2, SMAD3.
CTDSP2 inhibits (-) and is acted on by [activation, inhibition] AR.